Kinetic measurements of one enzymatic reaction
Homo sapiens: hydroxyacylglutathione hydrolase (EC 3.1.2.6), HAGH (Q16775). Source: Purification and characterisation of glyoxalase II from human red blood cells (PMID 8504817).
  forward direction; tissue erythrocyte; rate law Michaelis-Menten; pH 7.4, 37 °C; kcat 1486 ± 73 s^-1, concentration((S)-S-Glyceroylglutathione) 1e-05 to 0.0005 M, concentration(unknown compound) 6e-06 mg/ml, kcat/Km((S)-S-Glyceroylglutathione) 1.5e+07 ± 2e+06 M^-1 s^-1, Km((S)-S-Glyceroylglutathione) 9.66e-05 ± 1.44e-05 M

Reaction: H2O + (S)-S-Glyceroylglutathione <-> Reduced glutathione + L-Glycerate (SABIO-RK)
MetaNetX Reaction: MNXR129707